Aminoglycerophospholipids and CL biosynthetic pathways in yeast
Specific requirements of nonbilayer phospholipids in mitochondrial respiratory chain function and formation. Charli D. Baker, et al. Mol Biol Cell. 2016 Jul 15;27(14):2161-2171. PMC4945136, F1

Aminoglycerophospholipids and CL biosynthetic pathways in yeast. PE biosynthesis in yeast is accomplished by three major pathways: 1) Psd1-catalyzed decarboxylation of PS in the mitochondria, 2) Psd2-catalyzed decarboxylation of PS in endosomal compartments, and 3) incorporation of Etn via the cytosolic/ER Kennedy pathway. PC is produced by two major pathways: 1) formation of Pem1 and Pem2 PC by successive methylation of PE, and 2) incorporation of choline via the Kennedy pathway. CL biosynthesis occurs exclusively in the mitochondria, where premature cardiolipin (CLp) is synthesized from phosphatidylglycerol (PG) by Crd1. The resulting CLp is deacylated by the phospholipase Cld1 to produce monolysocardiolipin (MLCL) and reacylated by Taz1 to form mature cardiolipin (CLm). CDP, cytidine diphosphate; CTP, cytidine triphosphate; CMP, cytidine monophosphate; DAG, diacylglycerol; PA, phosphatidic acid; PI, phosphatidylinositol; PDME, phosphatidyl­dimethylethanolamine; PPi, inorganic pyrophosphate.

Automatic matches of the figure's words to Homo sapiens gene names (unchecked): ETNK1, ZBTB18, SELENOI, PC, PSD2, CST9, MATN1, CHPT1, PSD, SLC25A1, WDTC1, ARHGEF9, FGFR2
